phenylalanine--tRNA ligase
Rhea reaction RHEA:19413 (part 1 of 4)

Enzyme classification: EC 6.1.1.20, phenylalanine--tRNA ligase
Equation: tRNA(Phe) + L-phenylalanine + ATP = L-phenylalanyl-tRNA(Phe) + AMP + diphosphate + H(+)
Left side:
- tRNA(Phe): GENERIC:9668; reactive part AMP 3'-end residue (CHEBI:78442)
- L-phenylalanine [L-phenylalanine zwitterion]: CHEBI:58095; formula C9H11NO2, charge 0; SMILES [NH3+][C@@H](Cc1ccccc1)C(=O)[O-]
- ATP [ATP(4−)]: CHEBI:30616; formula C10H12N5O13P3, charge -4; SMILES Nc1ncnc2c1ncn2[C@@H]1O[C@H](COP(=O)([O-])OP(=O)([O-])OP(=O)([O-])[O-])[C@@H](O)[C@H]1O
Right side:
- L-phenylalanyl-tRNA(Phe): GENERIC:9699; reactive part 3'-(L-phenylalanyl)adenylyl group (CHEBI:78531)
- AMP [adenosine 5'-monophosphate(2−)]: CHEBI:456215; formula C10H12N5O7P, charge -2; SMILES Nc1ncnc2c1ncn2[C@@H]1O[C@H](COP(=O)([O-])[O-])[C@@H](O)[C@H]1O
- diphosphate [diphosphate(3−)]: CHEBI:33019; formula HO7P2, charge -3; SMILES O=P([O-])([O-])OP(=O)([O-])O
- H(+) [hydron]: CHEBI:15378; formula H, charge 1; SMILES [H+]
Reaction SMILES (left to right): *P(=O)([O-])OC[C@H]1O[C@@H](N2C=NC3=C(N)N=CN=C32)[C@H](O)[C@@H]1O.[NH3+][C@@H](CC1=CC=CC=C1)C(=O)[O-].NC1=NC=NC2=C1N=CN2[C@@H]1O[C@H](COP(=O)([O-])OP(=O)([O-])OP(=O)([O-])[O-])[C@@H](O)[C@H]1O>>*P(=O)([O-])OC[C@H]1O[C@@H](N2C=NC3=C2N=CN=C3N)[C@H](O)[C@@H]1OC(=O)[C@@H](N)CC1=CC=CC=C1.NC1=NC=NC2=C1N=CN2[C@@H]1O[C@H](COP(=O)([O-])[O-])[C@@H](O)[C@H]1O.O=P([O-])([O-])OP(=O)([O-])O.[H+]
Status: approved, chemically balanced.
Gene Ontology function: GO:0004826 phenylalanine-tRNA ligase activity
Cross-references: EcoCyc PHENYLALANINE--TRNA-LIGASE-RXN; MetaCyc PHENYLALANINE--TRNA-LIGASE-RXN; KEGG R03660

Enzymes curated in Swiss-Prot (1008 proteins, 702 organisms):
- Drosophila melanogaster (Fruit fly): PheRS-m, Probable phenylalanine--tRNA ligase, mitochondrial (O16129; by similarity); beta-PheRS, Phenylalanine--tRNA ligase beta subunit (Q9VCA5; experimental; PMID:25427601); alpha-PheRS, Phenylalanine--tRNA ligase alpha subunit (Q9W3J5; experimental; PMID:25427601)
- Homo sapiens (Human): FARS2, Phenylalanine--tRNA ligase, mitochondrial (O95363; experimental; PMID:19549855, PMID:22833457); FARSB, Phenylalanine--tRNA ligase beta subunit (Q9NSD9; physiological direction left-to-right; experimental; PMID:20223217); FARSA, Phenylalanine--tRNA ligase alpha subunit (Q9Y285; physiological direction left-to-right; experimental; PMID:20223217)
- Plasmodium vivax (strain Salvador I): PVX_090880, Phenylalanine--tRNA ligase beta subunit (A5K464; experimental; PMID:33436639); PVX_081300, Phenylalanine--tRNA ligase alpha subunit (A5K9S0; experimental; PMID:33436639)
- Saccharomyces cerevisiae (strain ATCC 204508 / S288c) (Baker's yeast): MSF1, Phenylalanine--tRNA ligase, mitochondrial (P08425; experimental; PMID:1924298); FRS1, Phenylalanine--tRNA ligase beta subunit (P15624); FRS2, Phenylalanine--tRNA ligase alpha subunit (P15625)
- Acaryochloris marina (strain MBIC 11017): pheS, Phenylalanine--tRNA ligase alpha subunit (B0C6I2; by sequence model)
- Acetivibrio thermocellus (strain ATCC 27405 / DSM 1237 / JCM 9322 / NBRC 103400 / NCIMB 10682 / NRRL B-4536 / VPI 7372) (Clostridium thermocellum): pheS, Phenylalanine--tRNA ligase alpha subunit (A3DBX6; by sequence model)
- Acholeplasma laidlawii (strain PG-8A): pheS, Phenylalanine--tRNA ligase alpha subunit (A9NEU5; by sequence model)
- Acidithiobacillus ferrooxidans (strain ATCC 23270 / DSM 14882 / CIP 104768 / NCIMB 8455) (Ferrobacillus ferrooxidans (strain ATCC 23270)): pheS, Phenylalanine--tRNA ligase alpha subunit (B7J7S6; by sequence model)
- Acidithiobacillus ferrooxidans (strain ATCC 53993 / BNL-5-31) (Leptospirillum ferrooxidans (ATCC 53993)): pheS, Phenylalanine--tRNA ligase alpha subunit (B5EN53; by sequence model)
- Acidovorax ebreus (strain TPSY) (Diaphorobacter sp. (strain TPSY)): pheS, Phenylalanine--tRNA ligase alpha subunit (B9MHY2; by sequence model)
- Acidovorax sp. (strain JS42): pheS, Phenylalanine--tRNA ligase alpha subunit (A1W8I2; by sequence model)
- Acinetobacter baumannii (strain AYE): pheS, Phenylalanine--tRNA ligase alpha subunit (B0V5Q6; by sequence model)
- Acinetobacter baumannii (strain SDF): pheS, Phenylalanine--tRNA ligase alpha subunit (B0VV85; by sequence model)
- Acinetobacter baylyi (strain ATCC 33305 / BD413 / ADP1): pheS, Phenylalanine--tRNA ligase alpha subunit (Q6F872; by sequence model); pheT, Phenylalanine--tRNA ligase beta subunit (Q6F873; by sequence model)
- Actinobacillus pleuropneumoniae serotype 3 (strain JL03): pheS, Phenylalanine--tRNA ligase alpha subunit (B0BUG7; by sequence model)
- Actinobacillus pleuropneumoniae serotype 5b (strain L20): pheS, Phenylalanine--tRNA ligase alpha subunit (A3MZX4; by sequence model)
- Actinobacillus pleuropneumoniae serotype 7 (strain AP76): pheS, Phenylalanine--tRNA ligase alpha subunit (B3H137; by sequence model)
- Actinobacillus succinogenes (strain ATCC 55618 / DSM 22257 / CCUG 43843 / 130Z): pheS, Phenylalanine--tRNA ligase alpha subunit (A6VP83; by sequence model)
- Aeromonas hydrophila subsp. hydrophila (strain ATCC 7966 / DSM 30187 / BCRC 13018 / CCUG 14551 / JCM 1027 / KCTC 2358 / NCIMB 9240 / NCTC 8049): pheS, Phenylalanine--tRNA ligase alpha subunit (A0KKP5; by sequence model)
- Aeromonas salmonicida (strain A449): pheS, Phenylalanine--tRNA ligase alpha subunit (A4SMA8; by sequence model)
- Aeropyrum pernix (strain ATCC 700893 / DSM 11879 / JCM 9820 / NBRC 100138 / K1): pheT, Phenylalanine--tRNA ligase beta subunit (Q9Y9I3; by sequence model); pheS, Phenylalanine--tRNA ligase alpha subunit (Q9Y9I6; by sequence model)
- Afipia carboxidovorans (strain ATCC 49405 / DSM 1227 / KCTC 32145 / OM5) (Oligotropha carboxidovorans): pheS, Phenylalanine--tRNA ligase alpha subunit (B6JCK5; by sequence model)
- Agathobacter rectalis (strain ATCC 33656 / DSM 3377 / JCM 17463 / KCTC 5835 / VPI 0990) (Eubacterium rectale): pheS, Phenylalanine--tRNA ligase alpha subunit (C4ZBJ4; by sequence model)
- Agrobacterium fabrum (strain C58 / ATCC 33970) (Agrobacterium tumefaciens (strain C58)): pheT, Phenylalanine--tRNA ligase beta subunit (Q8UIN4; by sequence model); pheS, Phenylalanine--tRNA ligase alpha subunit (Q8UIN5; by sequence model)
- Albidiferax ferrireducens (strain ATCC BAA-621 / DSM 15236 / T118) (Rhodoferax ferrireducens): pheS, Phenylalanine--tRNA ligase alpha subunit (Q21YS9; by sequence model)
- Alcanivorax borkumensis (strain ATCC 700651 / DSM 11573 / NCIMB 13689 / SK2): pheS, Phenylalanine--tRNA ligase alpha subunit (Q0VNG2; by sequence model)
- Aliivibrio fischeri (strain ATCC 700601 / ES114) (Vibrio fischeri): pheT, Phenylalanine--tRNA ligase beta subunit (Q5E5G5; by sequence model); pheS, Phenylalanine--tRNA ligase alpha subunit (Q5E5G6; by sequence model)
- Aliivibrio fischeri (strain MJ11) (Vibrio fischeri): pheS, Phenylalanine--tRNA ligase alpha subunit (B5FDX4; by sequence model)
- Aliivibrio salmonicida (strain LFI1238) (Vibrio salmonicida (strain LFI1238)): pheS, Phenylalanine--tRNA ligase alpha subunit (B6EN08; by sequence model)
- Alkaliphilus metalliredigens (strain QYMF): pheS, Phenylalanine--tRNA ligase alpha subunit (A6TNP8; by sequence model)
- Alkaliphilus oremlandii (strain OhILAs) (Clostridium oremlandii (strain OhILAs)): pheS, Phenylalanine--tRNA ligase alpha subunit (A8MI78; by sequence model)
- Alteromonas mediterranea (strain DSM 17117 / CIP 110805 / LMG 28347 / Deep ecotype): pheS, Phenylalanine--tRNA ligase alpha subunit (B4RS43; by sequence model)
- Amoebophilus asiaticus (strain 5a2): pheS, Phenylalanine--tRNA ligase alpha subunit (B3ERN3; by sequence model)
- Anaeromyxobacter dehalogenans (strain 2CP-C): pheT, Phenylalanine--tRNA ligase beta subunit (Q2IJB3; by sequence model)
- Anaplasma marginale (strain St. Maries): pheT, Phenylalanine--tRNA ligase beta subunit (Q5PA83; by sequence model); pheS, Phenylalanine--tRNA ligase alpha subunit (Q5PBV2; by sequence model)
- Anoxybacillus flavithermus (strain DSM 21510 / WK1): pheS, Phenylalanine--tRNA ligase alpha subunit (B7GGW8; by sequence model)
- Aquifex aeolicus (strain VF5): pheS, Phenylalanine--tRNA ligase alpha subunit (O67087); pheT, Phenylalanine--tRNA ligase beta subunit (O67620)
- Arabidopsis thaliana (Mouse-ear cress): At3g58140, Phenylalanine--tRNA ligase, chloroplastic/mitochondrial (Q94K73; curator inference); At1g72550, Phenylalanine--tRNA ligase beta subunit, cytoplasmic (Q9SGE9; curator inference); At4g39280, Phenylalanine--tRNA ligase alpha subunit, cytoplasmic (Q9T034; curator inference)
- Archaeoglobus fulgidus (strain ATCC 49558 / DSM 4304 / JCM 9628 / NBRC 100126 / VC-16): pheS, Phenylalanine--tRNA ligase alpha subunit (O28324; by sequence model); pheT, Phenylalanine--tRNA ligase beta subunit (O28848; by sequence model)
- Aromatoleum aromaticum (strain DSM 19018 / LMG 30748 / EbN1) (Azoarcus sp. (strain EbN1)): pheS, Phenylalanine--tRNA ligase alpha subunit (Q5P7X9; by sequence model); pheT, Phenylalanine--tRNA ligase beta subunit (Q5P7Y0; by sequence model)
- Aster yellows witches'-broom phytoplasma (strain AYWB): pheT, Phenylalanine--tRNA ligase beta subunit (Q2NJZ2; by sequence model); pheS, Phenylalanine--tRNA ligase alpha subunit (Q2NJZ3; by sequence model)
- Azoarcus olearius: pheS, Phenylalanine--tRNA ligase alpha subunit (A1K4E5; by sequence model)
- Azobacteroides pseudotrichonymphae genomovar. CFP2: pheS, Phenylalanine--tRNA ligase alpha subunit (B6YQ38; by sequence model)
- Azotobacter vinelandii (strain DJ / ATCC BAA-1303): pheS, Phenylalanine--tRNA ligase alpha subunit (C1DF46; by sequence model)
- Bacillus anthracis: pheS, Phenylalanine--tRNA ligase alpha subunit (Q81L30; by sequence model); pheT, Phenylalanine--tRNA ligase beta subunit (Q81L31; by sequence model)
- Bacillus anthracis (strain A0248): pheS, Phenylalanine--tRNA ligase alpha subunit (C3PAE9; by sequence model)
- Bacillus anthracis (strain CDC 684 / NRRL 3495): pheS, Phenylalanine--tRNA ligase alpha subunit (C3L8T8; by sequence model)
- Bacillus cereus (strain 03BB102): pheS, Phenylalanine--tRNA ligase alpha subunit (C1EU00; by sequence model)
- Bacillus cereus (strain AH187): pheS, Phenylalanine--tRNA ligase alpha subunit (B7HRK2; by sequence model)
- Bacillus cereus (strain AH820): pheS, Phenylalanine--tRNA ligase alpha subunit (B7JR67; by sequence model)
- Bacillus cereus (strain ATCC 10987 / NRS 248): pheS, Phenylalanine--tRNA ligase alpha subunit (Q72ZI1; by sequence model); pheT, Phenylalanine--tRNA ligase beta subunit (Q72ZI2; by sequence model)
- Bacillus cereus (strain ATCC 14579 / DSM 31 / CCUG 7414 / JCM 2152 / NBRC 15305 / NCIMB 9373 / NCTC 2599 / NRRL B-3711): pheS, Phenylalanine--tRNA ligase alpha subunit (Q817I6; by sequence model); pheT, Phenylalanine--tRNA ligase beta subunit (Q817I7; by sequence model)
- Bacillus cereus (strain B4264): pheS, Phenylalanine--tRNA ligase alpha subunit (B7HF77; by sequence model)
- Bacillus cereus (strain G9842): pheS, Phenylalanine--tRNA ligase alpha subunit (B7IJW0; by sequence model)
- Bacillus cereus (strain Q1): pheS, Phenylalanine--tRNA ligase alpha subunit (B9J063; by sequence model)
- Bacillus cereus (strain ZK / E33L): pheS, Phenylalanine--tRNA ligase alpha subunit (Q633N4; by sequence model); pheT, Phenylalanine--tRNA ligase beta subunit (Q633N5; by sequence model)
- Bacillus cytotoxicus (strain DSM 22905 / CIP 110041 / 391-98 / NVH 391-98): pheS, Phenylalanine--tRNA ligase alpha subunit (A7GTL0; by sequence model)
- Bacillus licheniformis (strain ATCC 14580 / DSM 13 / JCM 2505 / CCUG 7422 / NBRC 12200 / NCIMB 9375 / NCTC 10341 / NRRL NRS-1264 / Gibson 46): pheS, Phenylalanine--tRNA ligase alpha subunit (Q65GD2; by sequence model); pheT, Phenylalanine--tRNA ligase beta subunit (Q65GD3; by sequence model)
- Bacillus mycoides (strain KBAB4) (Bacillus weihenstephanensis): pheS, Phenylalanine--tRNA ligase alpha subunit (A9VJM4; by sequence model)
- Bacillus pumilus (strain SAFR-032): pheS, Phenylalanine--tRNA ligase alpha subunit (A8FG17; by sequence model)
- Bacillus subtilis (strain 168): pheS, Phenylalanine--tRNA ligase alpha subunit (P17921); pheT, Phenylalanine--tRNA ligase beta subunit (P17922)
- Bacillus thuringiensis subsp. konkukian (strain 97-27): pheS, Phenylalanine--tRNA ligase alpha subunit (Q6HCW7; by sequence model); pheT, Phenylalanine--tRNA ligase beta subunit (Q6HCW8; by sequence model)
- Bacteroides fragilis (strain ATCC 25285 / DSM 2151 / CCUG 4856 / JCM 11019 / LMG 10263 / NCTC 9343 / Onslow / VPI 2553 / EN-2): pheS, Phenylalanine--tRNA ligase alpha subunit (Q5LAS4; by sequence model); pheT, Phenylalanine--tRNA ligase beta subunit (Q5LC76; by sequence model)
- Bacteroides fragilis (strain YCH46): pheS, Phenylalanine--tRNA ligase alpha subunit (Q64R71; by sequence model); pheT, Phenylalanine--tRNA ligase beta subunit (Q64T65; by sequence model)
- Bacteroides thetaiotaomicron (strain ATCC 29148 / DSM 2079 / JCM 5827 / CCUG 10774 / NCTC 10582 / VPI-5482 / E50): pheS, Phenylalanine--tRNA ligase alpha subunit (Q8A756; by sequence model); pheT, Phenylalanine--tRNA ligase beta subunit (Q8AA39; by sequence model)
- Bartonella bacilliformis (strain ATCC 35685 / KC583 / Herrer 020/F12,63): pheS, Phenylalanine--tRNA ligase alpha subunit (A1UUA8; by sequence model)
- Bartonella henselae (strain ATCC 49882 / DSM 28221 / CCUG 30454 / Houston 1) (Rochalimaea henselae): pheS, Phenylalanine--tRNA ligase alpha subunit (Q6G5E3; by sequence model); pheT, Phenylalanine--tRNA ligase beta subunit (Q6G5I2; by sequence model)
- Bartonella quintana (strain Toulouse) (Rochalimaea quintana): pheT, Phenylalanine--tRNA ligase beta subunit (Q6G0Y3; by sequence model); pheS, Phenylalanine--tRNA ligase alpha subunit (Q6G0Y4; by sequence model)
- Bartonella tribocorum (strain DSM 28219 / CCUG 45778 / CIP 105476 / IBS 506): pheS, Phenylalanine--tRNA ligase alpha subunit (A9ILQ3; by sequence model)
- Bdellovibrio bacteriovorus (strain ATCC 15356 / DSM 50701 / NCIMB 9529 / HD100): pheT, Phenylalanine--tRNA ligase beta subunit (Q6MMJ1; by sequence model); pheS, Phenylalanine--tRNA ligase alpha subunit (Q6MMJ2; by sequence model)
- Beijerinckia indica subsp. indica (strain ATCC 9039 / DSM 1715 / NCIMB 8712): pheS, Phenylalanine--tRNA ligase alpha subunit (B2IGL6; by sequence model)
- Bifidobacterium adolescentis (strain ATCC 15703 / DSM 20083 / NCTC 11814 / E194a): pheS, Phenylalanine--tRNA ligase alpha subunit (A1A1X6; by sequence model)
- Bifidobacterium animalis subsp. lactis (strain AD011): pheS, Phenylalanine--tRNA ligase alpha subunit (B8DU51; by sequence model)
- Bifidobacterium longum (strain NCC 2705): pheS, Phenylalanine--tRNA ligase alpha subunit (Q8G5E7; by sequence model); pheT, Phenylalanine--tRNA ligase beta subunit (Q8G5E8; by sequence model)
- Bifidobacterium longum subsp. infantis (strain ATCC 15697 / DSM 20088 / JCM 1222 / NCTC 11817 / S12): pheS, Phenylalanine--tRNA ligase alpha subunit (B7GTP9; by sequence model)
- Blochmanniella floridana: pheT, Phenylalanine--tRNA ligase beta subunit (Q7VR66; by sequence model); pheS, Phenylalanine--tRNA ligase alpha subunit (Q7VR67; by sequence model)
- Blochmanniella pennsylvanica (strain BPEN): pheT, Phenylalanine--tRNA ligase beta subunit (Q492V0; by sequence model); pheS, Phenylalanine--tRNA ligase alpha subunit (Q492V1; by sequence model)
- Bordetella bronchiseptica (strain ATCC BAA-588 / NCTC 13252 / RB50) (Alcaligenes bronchisepticus): pheT, Phenylalanine--tRNA ligase beta subunit (Q7WKR4; by sequence model); pheS, Phenylalanine--tRNA ligase alpha subunit (Q7WKR5; by sequence model)
- Bordetella parapertussis (strain 12822 / ATCC BAA-587 / NCTC 13253): pheT, Phenylalanine--tRNA ligase beta subunit (Q7W7C6; by sequence model); pheS, Phenylalanine--tRNA ligase alpha subunit (Q7W7C7; by sequence model)
- Bordetella pertussis (strain Tohama I / ATCC BAA-589 / NCTC 13251): pheS, Phenylalanine--tRNA ligase alpha subunit (Q7VVR4; by sequence model); pheT, Phenylalanine--tRNA ligase beta subunit (Q7VVR5; by sequence model)
- Borrelia duttonii (strain Ly): pheT, Phenylalanine--tRNA ligase beta subunit (B5RM71; by sequence model)
- Borrelia garinii subsp. bavariensis (strain ATCC BAA-2496 / DSM 23469 / PBi) (Borreliella bavariensis): pheT, Phenylalanine--tRNA ligase beta subunit (Q661A7; by sequence model)
- Borrelia hermsii (strain HS1 / DAH): pheT, Phenylalanine--tRNA ligase beta subunit (B2S0L6; by sequence model)
- Borrelia recurrentis (strain A1): pheT, Phenylalanine--tRNA ligase beta subunit (B5RPL7; by sequence model)
- Borrelia turicatae (strain 91E135): pheT, Phenylalanine--tRNA ligase beta subunit (A1QZU9; by sequence model)
- Borreliella afzelii (strain PKo) (Borrelia afzelii): pheT, Phenylalanine--tRNA ligase beta subunit (Q0SMZ4; by sequence model)
- Borreliella burgdorferi (strain ATCC 35210 / DSM 4680 / CIP 102532 / B31) (Borrelia burgdorferi): pheS, Phenylalanine--tRNA ligase alpha subunit (P94282; by sequence model); pheT, Phenylalanine--tRNA ligase beta subunit (P94283; by sequence model)
- Borreliella burgdorferi (strain ZS7) (Borrelia burgdorferi): pheT, Phenylalanine--tRNA ligase beta subunit (B7J278; by sequence model)
- Bradyrhizobium diazoefficiens (strain JCM 10833 / BCRC 13528 / IAM 13628 / NBRC 14792 / USDA 110): pheS, Phenylalanine--tRNA ligase alpha subunit (Q89WI1; by sequence model); pheT, Phenylalanine--tRNA ligase beta subunit (Q89WI2; by sequence model)
- Bradyrhizobium sp. (strain BTAi1 / ATCC BAA-1182): pheS, Phenylalanine--tRNA ligase alpha subunit (A5E8L7; by sequence model)
- Bradyrhizobium sp. (strain ORS 278): pheS, Phenylalanine--tRNA ligase alpha subunit (A4YJN0; by sequence model)
- Brucella abortus (strain 2308): pheT, Phenylalanine--tRNA ligase beta subunit (Q2YQV4; by sequence model); pheS, Phenylalanine--tRNA ligase alpha subunit (Q2YQV5; by sequence model)
- Brucella abortus (strain S19): pheS, Phenylalanine--tRNA ligase alpha subunit (B2S9B8; by sequence model)
- Brucella abortus biovar 1 (strain 9-941): pheT, Phenylalanine--tRNA ligase beta subunit (Q57AD9; by sequence model); pheS, Phenylalanine--tRNA ligase alpha subunit (Q57AE0; by sequence model)
- Brucella anthropi (strain ATCC 49188 / DSM 6882 / CCUG 24695 / JCM 21032 / LMG 3331 / NBRC 15819 / NCTC 12168 / Alc 37) (Ochrobactrum anthropi): pheS, Phenylalanine--tRNA ligase alpha subunit (A6WX16; by sequence model)
- Brucella canis (strain ATCC 23365 / NCTC 10854 / RM-666): pheS, Phenylalanine--tRNA ligase alpha subunit (A9M9V4; by sequence model)
- Brucella melitensis biotype 1 (strain ATCC 23456 / CCUG 17765 / NCTC 10094 / 16M): pheS, Phenylalanine--tRNA ligase alpha subunit (Q8YE73; by sequence model); pheT, Phenylalanine--tRNA ligase beta subunit (Q8YE74; by sequence model)
- Brucella melitensis biotype 2 (strain ATCC 23457): pheS, Phenylalanine--tRNA ligase alpha subunit (C0RG06; by sequence model)
- Brucella ovis (strain ATCC 25840 / 63/290 / NCTC 10512): pheS, Phenylalanine--tRNA ligase alpha subunit (A5VT73; by sequence model)
- Brucella suis (strain ATCC 23445 / NCTC 10510): pheS, Phenylalanine--tRNA ligase alpha subunit (B0CJX0; by sequence model)
- Brucella suis biovar 1 (strain 1330): pheT, Phenylalanine--tRNA ligase beta subunit (Q8FXX4; by sequence model); pheS, Phenylalanine--tRNA ligase alpha subunit (Q8FXX5; by sequence model)
- Buchnera aphidicola subsp. Acyrthosiphon pisum (strain APS) (Acyrthosiphon pisum symbiotic bacterium): pheS, Phenylalanine--tRNA ligase alpha subunit (P57229); pheT, Phenylalanine--tRNA ligase beta subunit (P57230)
- Buchnera aphidicola subsp. Baizongia pistaciae (strain Bp): pheS, Phenylalanine--tRNA ligase alpha subunit (P59504; by sequence model); pheT, Phenylalanine--tRNA ligase beta subunit (P59505; by sequence model)
- Buchnera aphidicola subsp. Schizaphis graminum (strain Sg): pheS, Phenylalanine--tRNA ligase alpha subunit (P59056); pheT, Phenylalanine--tRNA ligase beta subunit (P59057)
- Burkholderia cenocepacia (strain ATCC BAA-245 / DSM 16553 / LMG 16656 / NCTC 13227 / J2315 / CF5610) (Burkholderia cepacia (strain J2315)): pheS, Phenylalanine--tRNA ligase alpha subunit (B4E7I9; by sequence model)
- Burkholderia lata (strain ATCC 17760 / DSM 23089 / LMG 22485 / NCIMB 9086 / R18194 / 383): pheT, Phenylalanine--tRNA ligase beta subunit (Q39H50; by sequence model); pheS, Phenylalanine--tRNA ligase alpha subunit (Q39H51; by sequence model)
- Burkholderia mallei (strain ATCC 23344): pheS, Phenylalanine--tRNA ligase alpha subunit (Q62KI6; by sequence model); pheT, Phenylalanine--tRNA ligase beta subunit (Q62KI7; by sequence model)
- Burkholderia mallei (strain NCTC 10247): pheS, Phenylalanine--tRNA ligase alpha subunit (A3MJU2; by sequence model)
- Burkholderia pseudomallei (strain 1106a): pheS, Phenylalanine--tRNA ligase alpha subunit (A3NUI8; by sequence model)
- Burkholderia pseudomallei (strain 1710b): pheT, Phenylalanine--tRNA ligase beta subunit (Q3JT07; by sequence model); pheS, Phenylalanine--tRNA ligase alpha subunit (Q3JT08; by sequence model)
- Burkholderia pseudomallei (strain K96243): pheS, Phenylalanine--tRNA ligase alpha subunit (Q63TM6; by sequence model); pheT, Phenylalanine--tRNA ligase beta subunit (Q63TM7; by sequence model)
- Burkholderia thailandensis (strain ATCC 700388 / DSM 13276 / CCUG 48851 / CIP 106301 / E264): pheS, Phenylalanine--tRNA ligase alpha subunit (Q2SVE2; by sequence model); pheT, Phenylalanine--tRNA ligase beta subunit (Q2SVE3; by sequence model)
- Burkholderia vietnamiensis (strain G4 / LMG 22486) (Burkholderia cepacia (strain R1808)): pheS, Phenylalanine--tRNA ligase alpha subunit (A4JDU8; by sequence model)
- Caenorhabditis elegans: fars-3, Phenylalanine--tRNA ligase beta subunit (Q19713)
- Caldanaerobacter subterraneus subsp. tengcongensis (strain DSM 15242 / JCM 11007 / NBRC 100824 / MB4) (Thermoanaerobacter tengcongensis): pheS, Phenylalanine--tRNA ligase alpha subunit (Q8R9C6; by sequence model); pheT, Phenylalanine--tRNA ligase beta subunit (Q8R9C7; by sequence model)
- Caldicellulosiruptor bescii (strain ATCC BAA-1888 / DSM 6725 / KCTC 15123 / Z-1320) (Anaerocellum thermophilum): pheS, Phenylalanine--tRNA ligase alpha subunit (B9MRS9; by sequence model)
- Caldicellulosiruptor saccharolyticus (strain ATCC 43494 / DSM 8903 / Tp8T 6331): pheS, Phenylalanine--tRNA ligase alpha subunit (A4XKJ8; by sequence model)
- Campylobacter jejuni (strain RM1221): pheS, Phenylalanine--tRNA ligase alpha subunit (Q5HUR1; by sequence model); pheT, Phenylalanine--tRNA ligase beta subunit (Q5HUR2; by sequence model)
- Campylobacter jejuni subsp. doylei (strain ATCC BAA-1458 / RM4099 / 269.97): pheS, Phenylalanine--tRNA ligase alpha subunit (A7H3F0; by sequence model)
- Campylobacter jejuni subsp. jejuni serotype O:2 (strain ATCC 700819 / NCTC 11168): pheS, Phenylalanine--tRNA ligase alpha subunit (Q9PP34); pheT, Phenylalanine--tRNA ligase beta subunit (Q9PP35)
- Campylobacter jejuni subsp. jejuni serotype O:23/36 (strain 81-176): pheS, Phenylalanine--tRNA ligase alpha subunit (A1VZN1; by sequence model)
- Campylobacter jejuni subsp. jejuni serotype O:6 (strain 81116 / NCTC 11828): pheS, Phenylalanine--tRNA ligase alpha subunit (A8FLU6; by sequence model)
- Campylobacter lari (strain RM2100 / D67 / ATCC BAA-1060): pheS, Phenylalanine--tRNA ligase alpha subunit (B9KD77; by sequence model)
- Candida albicans (Yeast): FRS1, Phenylalanine--tRNA ligase beta subunit (O13432)
- Carboxydothermus hydrogenoformans (strain ATCC BAA-161 / DSM 6008 / Z-2901): pheS, Phenylalanine--tRNA ligase alpha subunit (Q3ABT4; by sequence model); pheT, Phenylalanine--tRNA ligase beta subunit (Q3ABT5; by sequence model)
- Caulobacter sp. (strain K31): pheS, Phenylalanine--tRNA ligase alpha subunit (B0SXZ7; by sequence model)
- Caulobacter vibrioides (strain ATCC 19089 / CIP 103742 / CB 15) (Caulobacter crescentus): pheS, Phenylalanine--tRNA ligase alpha subunit (Q9A9E4; by sequence model); pheT, Phenylalanine--tRNA ligase beta subunit (Q9A9E5; by sequence model)
- Caulobacter vibrioides (strain NA1000 / CB15N) (Caulobacter crescentus): pheS, Phenylalanine--tRNA ligase alpha subunit (B8H307; by sequence model)
- Cellvibrio japonicus (strain Ueda107) (Pseudomonas fluorescens subsp. cellulosa): pheS, Phenylalanine--tRNA ligase alpha subunit (B3PL12; by sequence model)
- Cereibacter sphaeroides (strain ATCC 17023 / DSM 158 / JCM 6121 / CCUG 31486 / LMG 2827 / NBRC 12203 / NCIMB 8253 / ATH 2.4.1.) (Rhodobacter sphaeroides): pheS, Phenylalanine--tRNA ligase alpha subunit (Q3J5M4; by sequence model); pheT, Phenylalanine--tRNA ligase beta subunit (Q3J5M6; by sequence model)
- Cereibacter sphaeroides (strain ATCC 17029 / ATH 2.4.9) (Rhodobacter sphaeroides): pheS, Phenylalanine--tRNA ligase alpha subunit (A3PGQ9; by sequence model)
- Cereibacter sphaeroides (strain KD131 / KCTC 12085) (Rhodobacter sphaeroides): pheS, Phenylalanine--tRNA ligase alpha subunit (B9KLE0; by sequence model)
- Chelativorans sp. (strain BNC1): pheS, Phenylalanine--tRNA ligase alpha subunit (Q11KJ9; by sequence model)
- Chlamydia abortus (strain DSM 27085 / S26/3) (Chlamydophila abortus): pheS, Phenylalanine--tRNA ligase alpha subunit (Q5L5A8; by sequence model); pheT, Phenylalanine--tRNA ligase beta subunit (Q5L6W7; by sequence model)
- Chlamydia caviae (strain ATCC VR-813 / DSM 19441 / 03DC25 / GPIC) (Chlamydophila caviae): pheS, Phenylalanine--tRNA ligase alpha subunit (Q822B5; by sequence model); pheT, Phenylalanine--tRNA ligase beta subunit (Q824J8; by sequence model)
- Chlamydia felis (strain Fe/C-56) (Chlamydophila felis): pheS, Phenylalanine--tRNA ligase alpha subunit (Q255M0; by sequence model)
- Chlamydia muridarum (strain MoPn / Nigg): pheT, Phenylalanine--tRNA ligase beta subunit (Q9PJR8); pheS, Phenylalanine--tRNA ligase alpha subunit (Q9PL83)
- Chlamydia pneumoniae (Chlamydophila pneumoniae): pheS, Phenylalanine--tRNA ligase alpha subunit (Q9Z6R6); pheT, Phenylalanine--tRNA ligase beta subunit (Q9Z7W0)
- Chlamydia trachomatis serovar A (strain ATCC VR-571B / DSM 19440 / HAR-13): pheS, Phenylalanine--tRNA ligase alpha subunit (Q3KKK3; by sequence model); pheT, Phenylalanine--tRNA ligase beta subunit (Q3KLM3; by sequence model)
- Chlamydia trachomatis serovar D (strain ATCC VR-885 / DSM 19411 / UW-3/Cx): pheT, Phenylalanine--tRNA ligase beta subunit (O84481); pheS, Phenylalanine--tRNA ligase alpha subunit (O84843)
- Chlorobaculum parvum (strain DSM 263 / NCIMB 8327) (Chlorobium vibrioforme subsp. thiosulfatophilum): pheS, Phenylalanine--tRNA ligase alpha subunit (B3QRM0; by sequence model)
- Chlorobaculum tepidum (strain ATCC 49652 / DSM 12025 / NBRC 103806 / TLS) (Chlorobium tepidum): pheS, Phenylalanine--tRNA ligase alpha subunit (Q8KAM6; by sequence model); pheT, Phenylalanine--tRNA ligase beta subunit (Q8KEF9; by sequence model)
- Chlorobium chlorochromatii (strain CaD3): pheS, Phenylalanine--tRNA ligase alpha subunit (Q3APW3; by sequence model); pheT, Phenylalanine--tRNA ligase beta subunit (Q3AQC6; by sequence model)
- Chlorobium limicola (strain DSM 245 / NBRC 103803 / 6330): pheS, Phenylalanine--tRNA ligase alpha subunit (B3EEB7; by sequence model)
- Chlorobium luteolum (strain DSM 273 / BCRC 81028 / 2530) (Pelodictyon luteolum): pheT, Phenylalanine--tRNA ligase beta subunit (Q3B4Z2; by sequence model); pheS, Phenylalanine--tRNA ligase alpha subunit (Q3B6M2; by sequence model)
- Chlorobium phaeobacteroides (strain BS1): pheS, Phenylalanine--tRNA ligase alpha subunit (B3EKG5; by sequence model)
- Chlorobium phaeobacteroides (strain DSM 266 / SMG 266 / 2430): pheS, Phenylalanine--tRNA ligase alpha subunit (A1BJB6; by sequence model)
- Chlorobium phaeovibrioides (strain DSM 265 / 1930) (Prosthecochloris vibrioformis (strain DSM 265)): pheS, Phenylalanine--tRNA ligase alpha subunit (A4SCK0; by sequence model)
- Chloroherpeton thalassium (strain ATCC 35110 / GB-78): pheS, Phenylalanine--tRNA ligase alpha subunit (B3QUV1; by sequence model)
- Christiangramia forsetii (strain DSM 17595 / CGMCC 1.15422 / KT0803) (Gramella forsetii): pheS, Phenylalanine--tRNA ligase alpha subunit (A0M6W9; by sequence model)
- Chromobacterium violaceum (strain ATCC 12472 / DSM 30191 / JCM 1249 / CCUG 213 / NBRC 12614 / NCIMB 9131 / NCTC 9757 / MK): pheT, Phenylalanine--tRNA ligase beta subunit (Q7NYC1; by sequence model); pheS, Phenylalanine--tRNA ligase alpha subunit (Q7NYC2; by sequence model)
- Chromohalobacter israelensis (strain ATCC BAA-138 / DSM 3043 / CIP 106854 / NCIMB 13768 / 1H11) (Chromohalobacter salexigens): pheS, Phenylalanine--tRNA ligase alpha subunit (Q1QWK3; by sequence model)
- Citrifermentans bemidjiense (strain ATCC BAA-1014 / DSM 16622 / JCM 12645 / Bem) (Geobacter bemidjiensis): pheS, Phenylalanine--tRNA ligase alpha subunit (B5EBY3; by sequence model)
- Clostridium acetobutylicum (strain ATCC 824 / DSM 792 / JCM 1419 / IAM 19013 / LMG 5710 / NBRC 13948 / NRRL B-527 / VKM B-1787 / 2291 / W): pheS, Phenylalanine--tRNA ligase alpha subunit (Q97GK9; by sequence model); pheT, Phenylalanine--tRNA ligase beta subunit (Q97GL0; by sequence model)
- Clostridium beijerinckii (strain ATCC 51743 / NCIMB 8052) (Clostridium acetobutylicum): pheS, Phenylalanine--tRNA ligase alpha subunit (A6LTR7; by sequence model)
- Clostridium botulinum (strain 657 / Type Ba4): pheS, Phenylalanine--tRNA ligase alpha subunit (C3KTJ3; by sequence model)
- Clostridium botulinum (strain ATCC 19397 / Type A): pheS, Phenylalanine--tRNA ligase alpha subunit (A7FY80; by sequence model)
- Clostridium botulinum (strain Alaska E43 / Type E3): pheS, Phenylalanine--tRNA ligase alpha subunit (B2V594; by sequence model)
- Clostridium botulinum (strain Eklund 17B / Type B): pheS, Phenylalanine--tRNA ligase alpha subunit (B2TS55; by sequence model)
- Clostridium botulinum (strain Hall / ATCC 3502 / NCTC 13319 / Type A): pheS, Phenylalanine--tRNA ligase alpha subunit (A5I6L1; by sequence model)
- Clostridium botulinum (strain Kyoto / Type A2): pheS, Phenylalanine--tRNA ligase alpha subunit (C1FKM3; by sequence model)
- Clostridium botulinum (strain Langeland / NCTC 10281 / Type F): pheS, Phenylalanine--tRNA ligase alpha subunit (A7GHZ8; by sequence model)
- Clostridium botulinum (strain Loch Maree / Type A3): pheS, Phenylalanine--tRNA ligase alpha subunit (B1L0T0; by sequence model)
- Clostridium botulinum (strain Okra / Type B1): pheS, Phenylalanine--tRNA ligase alpha subunit (B1IML3; by sequence model)
- Clostridium kluyveri (strain ATCC 8527 / DSM 555 / NBRC 12016 / NCIMB 10680 / K1): pheS, Phenylalanine--tRNA ligase alpha subunit (A5N254; by sequence model)
- Clostridium novyi (strain NT): pheS, Phenylalanine--tRNA ligase alpha subunit (A0PZN8; by sequence model)
- Clostridium perfringens (strain 13 / Type A): pheS, Phenylalanine--tRNA ligase alpha subunit (Q8XJ75; by sequence model); pheT, Phenylalanine--tRNA ligase beta subunit (Q8XJ76; by sequence model)
- Clostridium perfringens (strain ATCC 13124 / DSM 756 / JCM 1290 / NCIMB 6125 / NCTC 8237 / Type A): pheS, Phenylalanine--tRNA ligase alpha subunit (Q0TP72; by sequence model)
- Clostridium perfringens (strain SM101 / Type A): pheS, Phenylalanine--tRNA ligase alpha subunit (Q0SRU1; by sequence model)
- Clostridium tetani (strain Massachusetts / E88): pheS, Phenylalanine--tRNA ligase alpha subunit (Q891T7; by sequence model); pheT, Phenylalanine--tRNA ligase beta subunit (Q891T8; by sequence model)
- Colwellia psychrerythraea (strain 34H / ATCC BAA-681) (Vibrio psychroerythus): pheS, Phenylalanine--tRNA ligase alpha subunit (Q47ZS4; by sequence model); pheT, Phenylalanine--tRNA ligase beta subunit (Q47ZS5; by sequence model)
- Corynebacterium diphtheriae (strain ATCC 700971 / NCTC 13129 / Biotype gravis): pheT, Phenylalanine--tRNA ligase beta subunit (Q6NHH1; by sequence model); pheS, Phenylalanine--tRNA ligase alpha subunit (Q6NHH2; by sequence model)
- Corynebacterium efficiens (strain DSM 44549 / YS-314 / AJ 12310 / JCM 11189 / NBRC 100395): pheT, Phenylalanine--tRNA ligase beta subunit (Q8FTP0; by sequence model); pheS, Phenylalanine--tRNA ligase alpha subunit (Q8FTP1; by sequence model)
